PTPRJ (protein tyrosine phosphatase, receptor type, J)
Signalling relations curated in SPIKE. Organism: Homo sapiens.

- Downstream: PTPRJ inhibits (-) LAT by dephosphorylation [Baker 2001, PMID 11259588]
- Downstream: PTPRJ inhibits (-) PLCG1 by dephosphorylation [Baker 2001, PMID 11259588]
- Downstream: PTPRJ activates (+) CTNND1. Extracted automatically from Kegg XML filespath:hsa04520
- Interacts with: TNK2 [PMID 19167335]; CBL [PMID 19167335]; PDK1 [PMID 19167335]; ERBB2 [PMID 19167335]; LEPR [PMID 19167335]; WAS [PMID 19167335]; PPP1R12A [PMID 19167335]; PTPRJ [PMID 15978577]; PTPRJ [PMID 15978577]; CDH2 [PMID 19167335]; TPM3 [PMID 19167335]; TEC [PMID 19167335]; TEK [PMID 19167335]; TIE1 [PMID 19167335]; PKP4 [PMID 19167335]; EGFR [PMID 19167335]; MAPK3 [PMID 19167335, 19494114]; MAPK1 (IP) [PMID 19494114]; CTNNB1 [PMID 19167335]; GRIN2B [PMID 19167335]